Organism: Haemophilus influenzae (strain PittGG)

Sub-pathway: UDP from UMP (UMPK route)
Step 1 of 1: Uridylate kinase, gene pyrH (CGSHiGG_08955), UniProt A5UIJ1, EC 2.7.4.22
  UMP + ATP = UDP + ADP [RHEA:24400]
  Regulation: Allosterically activated by GTP. Inhibited by UTP.
  Location: Cytoplasm
  Evidence for the pathway: by sequence model

Sub-pathway: CTP from UDP
Step 2 of 2: CTP synthase, gene pyrG (CGSHiGG_09020), UniProt A5UIK2, EC 6.3.4.2
  UTP + L-glutamine + ATP + H2O = CTP + L-glutamate + ADP + phosphate + 2 H(+) [RHEA:26426]
  L-glutamine + H2O = L-glutamate + NH4(+) [RHEA:15889]
  UTP + NH4(+) + ATP = CTP + ADP + phosphate + 2 H(+) [RHEA:16597]
  Regulation: Allosterically activated by GTP, when glutamine is the substrate; GTP has no effect on the reaction when ammonia is the substrate. The allosteric effector GTP functions by stabilizing the protein conformation that binds the tetrahedral intermediate(s) formed during glutamine hydrolysis. Inhibited by the product CTP, via allosteric rather than competitive inhibition.
  Evidence for the pathway: by sequence model

Pathway: CTP biosynthesis via de novo pathway (pyrimidine metabolism) in Haemophilus influenzae (strain PittGG).
